Organism: Homo sapiens
Source: CollecTRI2
Regulator class: candidate transcription cofactor
Content: signed links from curated resources and from text mining of abstracts (ExTRI2); counts in brackets are statements of an increase or a decrease

Activated targets (2):
- KCNJ2 (potassium inwardly rectifying channel subfamily J member 2): ExTRI2; PMID 16895905
- MYO19 (myosin XIX): ExTRI2; PMID 30111583

Repressed targets (1):
- ABCA1 (ATP binding cassette subfamily A member 1): ExTRI2; PMID 28655204

Targets with no sign in the literature, given a positive sign by the database's default rules (2):
- RHOT2 (ras homolog family member T2): ExTRI2; PMID 30111583
- UGT1A1 (UDP glucuronosyltransferase family 1 member A1): ExTRI2; PMID 12034717

Regulator: TRAK2 (trafficking kinesin protein 2)
